MNXR137500: Elongation-2-for-keto-meroacid-2

Reaction: cis-19-cis-41-C44oyl-ACP (MNXM10976) + 6 NADH (MNXM10) + 6 Malonyl-acyl-carrierprotein- (MNXM731940) + 6 NADPH (MNXM738702) = cis-19-cis-41-C56oyl-ACP (MNXM10977) + 6 CO2 (MNXM13) + 6 NADP(+) (MNXM5) + 6 ACP (MNXM740696) + 6 NAD(+) (MNXM8) + 6 H2O (WATER)
Not balanced or not checked.

The same reaction in each source database:
- ModelSEED rxn13457 (Elongation-2-for-keto-meroacid-2; EL2KMER2): 6 NADH + 6 NADPH + 12 H+ + 6 Malonyl-acyl-carrierprotein- + cis-19-cis-41-C44oyl-ACP = 6 H2O + 6 NAD + 6 NADP + 6 CO2 + 6 ACP + cis-19-cis-41-C56oyl-ACP
